Relations of Homo sapiens GHET1 in Comparative Toxicogenomics Database, through Pathway Commons
This database curates links between chemicals and genes. Its gene-to-gene pairs are inferred by rule, often only because both genes are linked to the same chemical, so the cited papers may not show a direct effect.

GHET1 has its expression controlled by NOG [PMID 27188386].
GHET1 is affected by S-(1,2-dichlorovinyl)-L-cysteine [PMID 35811015]; cantharidin [PMID 31945315]; dorsomorphin [PMID 27188386]; entinostat [PMID 27188386]; valproic acid [PMID 26272509, 27188386, 28001369]; vorinostat [PMID 27188386].